Pathway figure: Recent advances in systemic therapy for hepatocellular carcinoma
Paper: Recent advances in systemic therapy for hepatocellular carcinoma. Huajun Zhang, et al. Biomark Res. 2022;10:3. PMC8744248, F3
Text mining of the figure suggests these Homo sapiens genes: APCS, APC, CD28, TAM
Text mining of the figure suggests these Mus musculus genes: Apcs, Apc, Cd28, Idc

Caption: Mechanism of combination therapies. (A) Complementary mechanisms of PD-1/PD-L1 and CTLA-4 inhibitors. Presentation of tumor-associated antigen by the major histocompatibility complex (MHC) expressed by APCs results in the release of an activation signal in combination with a co-stimulatory signal via the B7-CD28 pathway, leading to activation of T cells in the lymph node; B7 also binds to CTLA-4 with a higher affinity than that of CD28, in which case T cells cannot be activated. PD-1 on T cells inhibits antigen-specific T cell activation by interacting with its ligands PD-L1 and PD-L2. Immune escape is induced through the PD-1/PD-L1 axis, as well as the B7/CTLA-4 axis. This figure was adapted from Kudo, et al. []. (B) VEGF modulates the immunosuppressive TME, and TKIs restore this suppressive effect. Red arrows represent promotion effects. APCs, antigen presenting cells; CTL, cytotoxic T lymphocyte; CTLA-4, cytotoxic T-lymphocyte antigen 4; iDC, immature dendritic cell; matDC, mature dendritic cell; MDSCs, myeloid-derived stem cells; PD-1, programmed cell death protein 1; PD-L1, programmed cell death-ligand 1; TAMs, tumor-associated macrophages; TME, tumor microenvironment; Tregs, regulatory T cells. Note: This is an open access article distributed under the Creative Commons Attribution License that permits unrestricted use, distribution, and reproduction in any medium, provided the original work is properly cited (CC BY 4.0)
